Organism: Mus musculus

Ligands in cell-cell communication lists:
CO (made or released through 1+1): listed by NeuronChatDB; Gas-gas-effector
Carbon monoxide: listed by MEBOCOST; metabolite enzyme
NO (made or released through 1+1+1): listed by NeuronChatDB; Gas-gas-effector
Nitric oxide: listed by MEBOCOST; metabolite enzyme

Receptor: Gucy1a2
Protein name: Guanylate cyclase soluble subunit alpha-2